Ascorbic Acid (part 7 of 8)
Homo sapiens, Comparative Toxicogenomics Database, MeSH D001205

- [Arsenic Trioxide results in increased susceptibility to Ascorbic Acid] which affects lactate metabolic process, in Bone and Bones, Cell Line, Tumor (PMID 38160894)
- [[Arsenic Trioxide results in increased susceptibility to Ascorbic Acid] which affects lactate metabolic process] which results in decreased abundance of Lactic Acid, in Bone and Bones, Cell Line, Tumor (PMID 38160894)
- Ascorbic Acid affects lactate metabolic process, in Bone and Bones, Cell Line, Tumor (PMID 38160894)
- [Ascorbic Acid affects lactate metabolic process] which results in decreased abundance of Lactic Acid, in Bone and Bones, Cell Line, Tumor (PMID 38160894)
- Ascorbic Acid promotes the reaction [[Arsenic Trioxide affects lactate metabolic process] which results in decreased abundance of Lactic Acid], in Bone and Bones, Cell Line, Tumor (PMID 38160894)
- [Ascorbic Acid results in increased susceptibility to Arsenic Trioxide] which affects lactate metabolic process, in Bone and Bones, Cell Line, Tumor (PMID 38160894)
- [[Ascorbic Acid results in increased susceptibility to Arsenic Trioxide] which affects lactate metabolic process] which results in decreased abundance of Lactic Acid, in Bone and Bones, Cell Line, Tumor (PMID 38160894)
- Ascorbic Acid inhibits the reaction [[Hydrogen Peroxide affects L-ascorbic acid metabolic process] which results in decreased abundance of Ascorbic Acid], in Fibroblasts, Cells, Cultured (PMID 28285367)
- [Cannabidiol affects L-ascorbic acid metabolic process] which results in decreased abundance of Ascorbic Acid, in HT29 Cells (PMID 32752303)
- [Dronabinol affects L-ascorbic acid metabolic process] which results in decreased abundance of Ascorbic Acid, in HT29 Cells (PMID 32752303)
- [Hydrogen Peroxide affects L-ascorbic acid metabolic process] which results in decreased abundance of Ascorbic Acid, in Fibroblasts, Cells, Cultured (PMID 28285367)
- [[Palmitic Acid co-treated with Arsenic] affects L-ascorbic acid metabolic process] which results in increased abundance of Ascorbic Acid, in Hep G2 Cells (PMID 33736254)
- 4-hydroxymercuribenzoate inhibits the reaction [[sodium arsenite results in increased L-ascorbic acid transmembrane transport] which results in increased import of Ascorbic Acid], in U937 Cells (PMID 31647942)
- [Dehydroascorbic Acid results in decreased L-ascorbic acid transmembrane transport] which results in decreased uptake of Ascorbic Acid, in U937 Cells, Mitochondria (PMID 25809564)
- [sodium arsenite results in increased L-ascorbic acid transmembrane transport] which results in increased import of Ascorbic Acid, in U937 Cells (PMID 31647942)
- Sodium deficiency inhibits the reaction [[sodium arsenite results in increased L-ascorbic acid transmembrane transport] which results in increased import of Ascorbic Acid], in U937 Cells (PMID 31647942)
- Sulfinpyrazone inhibits the reaction [[sodium arsenite results in increased L-ascorbic acid transmembrane transport] which results in increased import of Ascorbic Acid], in U937 Cells (PMID 31647942)
- Ascorbic Acid inhibits the reaction [Chenodeoxycholic Acid inhibits the reaction [N-Formylmethionine Leucyl-Phenylalanine results in increased leukocyte chemotaxis]], in Neutrophils (PMID 11861947)
- Ascorbic Acid inhibits the reaction [Ursodeoxycholic Acid inhibits the reaction [N-Formylmethionine Leucyl-Phenylalanine results in increased leukocyte chemotaxis]], in Neutrophils (PMID 11861947)
- [Ascorbic Acid co-treated with ferrous sulfate] results in increased lipid catabolic process, in Skin, Cell Line (PMID 17879260)
- Ascorbic Acid inhibits the reaction [[Hydrogen Peroxide affects lipid catabolic process] which results in increased abundance of 4-hydroxy-2-nonenal], in Fibroblasts, Cells, Cultured (PMID 28285367)
- Ascorbic Acid inhibits the reaction [[Hydrogen Peroxide affects lipid catabolic process] which results in increased abundance of Malondialdehyde], in Fibroblasts, Cells, Cultured (PMID 28285367)
- Ascorbic Acid inhibits the reaction [[Hydrogen Peroxide affects lipid catabolic process] which results in increased abundance of Malondialdehyde], in Odontoblasts, Cell Line (PMID 33248029)
- Ascorbic Acid inhibits the reaction [[hydroxyethyl methacrylate affects lipid catabolic process] which results in increased abundance of Malondialdehyde], in Odontoblasts, Cell Line (PMID 33248029)
- Ascorbic Acid inhibits the reaction [[[lead acetate results in increased abundance of Lead] which results in increased lipid catabolic process] which results in increased abundance of Lipid Peroxides], in Hep G2 Cells (PMID 31610155)
- Ascorbic Acid inhibits the reaction [[Paraquat affects lipid catabolic process] which results in increased abundance of Malondialdehyde], in A549 Cells (PMID 33592258)
- Ascorbic Acid inhibits the reaction [[triethylene glycol dimethacrylate affects lipid catabolic process] which results in increased abundance of Malondialdehyde], in Odontoblasts, Cell Line (PMID 33248029)
- Ascorbic Acid inhibits the reaction [[Valproic Acid affects lipid catabolic process] which results in increased abundance of Malondialdehyde], in Hepatocytes, Cell Line (PMID 33007364)
- Butylated Hydroxytoluene inhibits the reaction [[Ascorbic Acid co-treated with ferrous sulfate] results in increased lipid catabolic process], in Skin, Cell Line (PMID 17879260)
- [Hyaluronic Acid co-treated with Chondroitin Sulfates] inhibits the reaction [[Ascorbic Acid co-treated with ferrous sulfate] results in increased lipid catabolic process], in Skin, Cell Line (PMID 17879260)
- [Iron co-treated with Ascorbic Acid] results in increased lipid catabolic process, in Liver (PMID 8968052)
- isoquercitrin inhibits the reaction [[Iron co-treated with Ascorbic Acid] results in increased lipid catabolic process], in Liver (PMID 8968052)
- Quercetin inhibits the reaction [[Iron co-treated with Ascorbic Acid] results in increased lipid catabolic process], in Liver (PMID 8968052)
- Rutin inhibits the reaction [[Iron co-treated with Ascorbic Acid] results in increased lipid catabolic process], in Liver (PMID 8968052)
- Ascorbic Acid inhibits the reaction [Hydrogen Peroxide results in increased lipid oxidation], in Human Umbilical Vein Endothelial Cells (PMID 25305479)
- Ascorbic Acid inhibits the reaction [Hydrogen Peroxide results in increased lipid oxidation], in K562 Cells (PMID 21751221)
- Ascorbic Acid inhibits the reaction [[Hydrogen Peroxide results in increased lipid oxidation] which results in increased abundance of Malondialdehyde], in K562 Cells (PMID 21751221)
- Ascorbic Acid inhibits the reaction [sodium arsenite results in increased lipid oxidation], in Bronchi, Epithelial Cells, Cell Line, Transformed (PMID 33388378)
- Ascorbic Acid inhibits the reaction [[sodium arsenite results in increased lipid oxidation] which results in increased abundance of Malondialdehyde], in Bronchi, Epithelial Cells, Cell Line, Transformed (PMID 33388378)
- Ascorbic Acid promotes the reaction [Quercetin inhibits the reaction [tert-Butylhydroperoxide results in increased lipid oxidation]], in Erythrocytes (PMID 12818473)
- Ascorbic Acid promotes the reaction [Quercetin inhibits the reaction [[tert-Butylhydroperoxide results in increased lipid oxidation] which results in increased abundance of Thiobarbituric Acid Reactive Substances]], in Erythrocytes (PMID 12818473)
- Ascorbic Acid promotes the reaction [Rutin inhibits the reaction [tert-Butylhydroperoxide results in increased lipid oxidation]], in Erythrocytes (PMID 12818473)
- Ascorbic Acid promotes the reaction [Rutin inhibits the reaction [[tert-Butylhydroperoxide results in increased lipid oxidation] which results in increased abundance of Thiobarbituric Acid Reactive Substances]], in Erythrocytes (PMID 12818473)
- 6-hydroxy-2,5,7,8-tetramethylchroman-2-carboxylic acid inhibits the reaction [[Iron co-treated with Ascorbic Acid] results in increased membrane lipid catabolic process], in Spermatozoa (PMID 10690761)
- alpha-Tocopherol promotes the reaction [Ascorbic Acid promotes the reaction [Melatonin results in decreased membrane lipid catabolic process]], in Placenta, Mitochondria (PMID 20524970)
- [Ascorbic Acid co-treated with Vitamin E] results in decreased membrane lipid catabolic process (PMID 9764785)
- Ascorbic Acid inhibits the reaction [Tobacco Smoke Pollution results in increased membrane lipid catabolic process], in Plasma (PMID 7495250)
- Ascorbic Acid promotes the reaction [Ferric Compounds results in increased membrane lipid catabolic process], in Erythrocytes (PMID 2366755)
- Ascorbic Acid promotes the reaction [Melatonin results in decreased membrane lipid catabolic process], in Placenta, Mitochondria (PMID 10741692, 20524970)
- Ascorbic Acid results in decreased membrane lipid catabolic process, in Urine (PMID 12197998)
- Ascorbic Acid results in decreased membrane lipid catabolic process, in Serum (PMID 12197998)
- Ascorbic Acid results in decreased membrane lipid catabolic process, in Placenta, Mitochondria (PMID 10741692)
- Ascorbic Acid results in increased membrane lipid catabolic process, in Placenta, Mitochondria (PMID 10741692)
- [Iron co-treated with Ascorbic Acid] results in increased membrane lipid catabolic process, in Spermatozoa (PMID 10690761)
- Melatonin inhibits the reaction [[Iron co-treated with Ascorbic Acid] results in increased membrane lipid catabolic process], in Spermatozoa (PMID 10690761)
- Ascorbic Acid inhibits the reaction [Hydrogen Peroxide results in increased mitochondrial depolarization], in Odontoblasts, Cell Line, Mitochondria (PMID 33248029)
- Ascorbic Acid inhibits the reaction [hydroxyethyl methacrylate results in increased mitochondrial depolarization], in Odontoblasts, Cell Line, Mitochondria (PMID 33248029)
- Ascorbic Acid inhibits the reaction [INS1 protein results in increased mitochondrial depolarization], in Kidney, Epithelial Cells, Cell Line (PMID 30266311)
- Ascorbic Acid inhibits the reaction [triethylene glycol dimethacrylate results in increased mitochondrial depolarization], in Odontoblasts, Cell Line, Mitochondria (PMID 33248029)
- [Arsenic Trioxide co-treated with Ascorbic Acid co-treated with Disulfiram] results in decreased NADH regeneration, in Pancreas, Cell Line, Tumor (PMID 24126434)
- Ascorbic Acid inhibits the reaction [Hydrogen Peroxide results in increased NAD(P)H oxidase H2O2-forming activity], in Fibroblasts, Cells, Cultured (PMID 28285367)
- Ascorbic Acid results in increased negative regulation of ATP biosynthetic process, in Induced Pluripotent Stem Cells, Cell Line (PMID 33147516)
- Ascorbic Acid inhibits the reaction [Oleanolic Acid results in increased negative regulation of cell population proliferation], in Pancreas, Cell Line, Tumor (PMID 22678527)
- Ascorbic Acid inhibits the reaction [sodium arsenite results in increased negative regulation of cell population proliferation], in Bronchi, Epithelial Cells, Cell Line, Transformed (PMID 33388378)
- Ascorbic Acid inhibits the reaction [sodium arsenite results in increased negative regulation of cell population proliferation], in U937 Cells (PMID 25809564)
- Dehydroascorbic Acid inhibits the reaction [Ascorbic Acid inhibits the reaction [sodium arsenite results in increased negative regulation of cell population proliferation]], in U937 Cells (PMID 25809564)
- Ascorbic Acid inhibits the reaction [sodium arsenite results in increased negative regulation of glutathione peroxidase activity], in Bronchi, Epithelial Cells, Cell Line, Transformed (PMID 33388378)
- Ascorbic Acid inhibits the reaction [sodium arsenite results in increased negative regulation of mitochondrial membrane potential], in U937 Cells (PMID 25809564)
- Dehydroascorbic Acid inhibits the reaction [Ascorbic Acid inhibits the reaction [sodium arsenite results in increased negative regulation of mitochondrial membrane potential]], in U937 Cells (PMID 25809564)
- Ascorbic Acid promotes the reaction [juglone results in increased negative regulation of mitotic cell cycle], in Thyroid Gland, Cell Line, Tumor (PMID 29992683)
- Ascorbic Acid results in increased negative regulation of monooxygenase activity, in Microsomes, Liver (PMID 28726718)
- [Ascorbic Acid results in increased negative regulation of monooxygenase activity] which results in decreased oxidation of Dextromethorphan, in Microsomes, Liver (PMID 28726718)
- [[Ascorbic Acid results in increased negative regulation of monooxygenase activity] which results in decreased oxidation of Dextromethorphan] which results in decreased chemical synthesis of Dextrorphan, in Microsomes, Liver (PMID 28726718)
- [Ascorbic Acid results in increased negative regulation of monooxygenase activity] which results in decreased oxidation of Mephenytoin, in Microsomes, Liver (PMID 28726718)
- [[Ascorbic Acid results in increased negative regulation of monooxygenase activity] which results in decreased oxidation of Mephenytoin] which results in decreased chemical synthesis of 4-hydroxymephenytoin, in Microsomes, Liver (PMID 28726718)
- [Ascorbic Acid results in increased negative regulation of monooxygenase activity] which results in decreased oxidation of Midazolam, in Microsomes, Liver (PMID 28726718)
- [[Ascorbic Acid results in increased negative regulation of monooxygenase activity] which results in decreased oxidation of Midazolam] which results in decreased chemical synthesis of 1-hydroxymethylmidazolam, in Microsomes, Liver (PMID 28726718)
- [Ascorbic Acid results in increased negative regulation of monooxygenase activity] which results in decreased oxidation of Tacrine, in Microsomes, Liver (PMID 28726718)
- [[Ascorbic Acid results in increased negative regulation of monooxygenase activity] which results in decreased oxidation of Tacrine] which results in decreased chemical synthesis of velnacrine, in Microsomes, Liver (PMID 28726718)
- [Ascorbic Acid results in increased negative regulation of monooxygenase activity] which results in decreased oxidation of Testosterone, in Microsomes, Liver (PMID 28726718)
- [[Ascorbic Acid results in increased negative regulation of monooxygenase activity] which results in decreased oxidation of Testosterone] which results in decreased chemical synthesis of 6 beta-hydroxytestosterone, in Microsomes, Liver (PMID 28726718)
- Ascorbic Acid inhibits the reaction [tianma gouteng yin results in increased negative regulation of oligodendrocyte differentiation], in Brain (PMID 35701726)
- Ascorbic Acid inhibits the reaction [sodium arsenite results in increased negative regulation of oxygen metabolic process], in U937 Cells (PMID 25809564)
- Dehydroascorbic Acid inhibits the reaction [Ascorbic Acid inhibits the reaction [sodium arsenite results in increased negative regulation of oxygen metabolic process]], in U937 Cells (PMID 25809564)
- Ascorbic Acid inhibits the reaction [sodium arsenite results in increased negative regulation of superoxide dismutase activity], in Bronchi, Epithelial Cells, Cell Line, Transformed (PMID 33388378)
- Ascorbic Acid inhibits the reaction [sodium arsenite results in increased negative regulation of transferase activity], in Bronchi, Epithelial Cells, Cell Line, Transformed (PMID 33388378)
- alpha-Amino-3-hydroxy-5-methyl-4-isoxazolepropionic Acid promotes the reaction [[BDNF protein co-treated with GDNF protein co-treated with Cyclic AMP co-treated with TGFB3 protein co-treated with Ascorbic Acid] results in increased neuronal action potential], in Neural Stem Cells (PMID 33713149)
- [BDNF protein co-treated with GDNF protein co-treated with Cyclic AMP co-treated with TGFB3 protein co-treated with Ascorbic Acid] results in increased neuronal action potential, in Neural Stem Cells (PMID 33713149)
- Bicuculline promotes the reaction [[BDNF protein co-treated with GDNF protein co-treated with Cyclic AMP co-treated with TGFB3 protein co-treated with Ascorbic Acid] results in increased neuronal action potential], in Neural Stem Cells (PMID 33713149)
- Glutamic Acid promotes the reaction [[BDNF protein co-treated with GDNF protein co-treated with Cyclic AMP co-treated with TGFB3 protein co-treated with Ascorbic Acid] results in increased neuronal action potential], in Neural Stem Cells (PMID 33713149)
- Kainic Acid promotes the reaction [[BDNF protein co-treated with GDNF protein co-treated with Cyclic AMP co-treated with TGFB3 protein co-treated with Ascorbic Acid] results in increased neuronal action potential], in Neural Stem Cells (PMID 33713149)
- Ketamine inhibits the reaction [N-Methylaspartate promotes the reaction [[BDNF protein co-treated with GDNF protein co-treated with Cyclic AMP co-treated with TGFB3 protein co-treated with Ascorbic Acid] results in increased neuronal action potential]], in Neural Stem Cells (PMID 33713149)
- N-Methylaspartate promotes the reaction [[BDNF protein co-treated with GDNF protein co-treated with Cyclic AMP co-treated with TGFB3 protein co-treated with Ascorbic Acid] results in increased neuronal action potential], in Neural Stem Cells (PMID 33713149)
- [BDNF protein co-treated with GDNF protein co-treated with Cyclic AMP co-treated with TGFB3 protein co-treated with Ascorbic Acid] results in increased neuron differentiation, in Neural Stem Cells (PMID 33713149)
- [Dexamethasone co-treated with beta-glycerophosphoric acid co-treated with Ascorbic Acid] results in increased ossification, in Bone and Bones, Mesenchymal Stem Cells, Cells, Cultured (PMID 34020675)
- [[Dexamethasone co-treated with beta-glycerophosphoric acid co-treated with Ascorbic Acid] results in increased ossification] which results in increased abundance of Calcium, in Bone and Bones, Mesenchymal Stem Cells, Cells, Cultured (PMID 34020675)
- neohesperidin promotes the reaction [[Dexamethasone co-treated with beta-glycerophosphoric acid co-treated with Ascorbic Acid] results in increased ossification], in Bone and Bones, Mesenchymal Stem Cells, Cells, Cultured (PMID 34020675)
- neohesperidin promotes the reaction [[[Dexamethasone co-treated with beta-glycerophosphoric acid co-treated with Ascorbic Acid] results in increased ossification] which results in increased abundance of Calcium], in Bone and Bones, Mesenchymal Stem Cells, Cells, Cultured (PMID 34020675)
- [beta-glycerophosphoric acid co-treated with Ascorbic Acid] results in increased osteoblast differentiation, in Fetus, Palate, Mesoderm, Cells, Cultured (PMID 31887333)
- [Dexamethasone co-treated with Ascorbic Acid co-treated with beta-glycerophosphoric acid] results in increased osteoblast differentiation, in Bone Marrow, Mesenchymal Stem Cells, Cells, Cultured (PMID 30738844)
- Ascorbic Acid inhibits the reaction [4-amino-4'-hydroxylaminodiphenylsulfone results in increased phosphatidylserine exposure on blood platelet], in Erythrocytes (PMID 31428780)
- [Ascorbic Acid co-treated with neohesperidin co-treated with pycnogenols co-treated with Tocopherols co-treated with Hyaluronic Acid] inhibits the reaction [[Air Pollutants results in increased abundance of Vehicle Emissions] which results in increased pigment accumulation in tissues], in Skin, Cells, Cultured (PMID 35150043)
- [Ascorbic Acid co-treated with neohesperidin co-treated with pycnogenols co-treated with Tocopherols co-treated with Hyaluronic Acid] results in decreased pigment accumulation in tissues, in Skin (PMID 35150043)
- Ascorbic Acid results in increased plasma membrane phospholipid scrambling, in Erythrocytes (PMID 26139164)
- Ascorbic Acid inhibits the reaction [Oleanolic Acid results in increased positive regulation of apoptotic DNA fragmentation], in Pancreas, Cell Line, Tumor (PMID 22678527)
- Ascorbic Acid inhibits the reaction [sodium arsenite results in increased positive regulation of apoptotic DNA fragmentation], in U937 Cells (PMID 25809564)
- Ascorbic Acid promotes the reaction [Eosine I Bluish results in increased positive regulation of apoptotic DNA fragmentation], in HL-60 Cells (PMID 24488945)
- CAT protein inhibits the reaction [Ascorbic Acid promotes the reaction [Eosine I Bluish results in increased positive regulation of apoptotic DNA fragmentation]], in HL-60 Cells (PMID 24488945)
- Dehydroascorbic Acid inhibits the reaction [Ascorbic Acid inhibits the reaction [sodium arsenite results in increased positive regulation of apoptotic DNA fragmentation]], in U937 Cells (PMID 25809564)
- [Arsenic Trioxide co-treated with Ascorbic Acid co-treated with Disulfiram] results in increased positive regulation of apoptotic process, in Pancreas, Cell Line, Tumor (PMID 24126434)
- [Arsenic Trioxide co-treated with Ascorbic Acid] results in increased positive regulation of apoptotic process, in Pancreas, Cell Line, Tumor (PMID 24126434)
- [Ascorbic Acid co-treated with Disulfiram] results in increased positive regulation of apoptotic process, in Pancreas, Cell Line, Tumor (PMID 24126434)
- Ascorbic Acid inhibits the reaction [4-phenylenediamine results in increased positive regulation of apoptotic process], in Liver, Cell Line (PMID 23172806)
- Ascorbic Acid inhibits the reaction [Methotrexate results in increased positive regulation of apoptotic process], in MCF-7 Cells (PMID 23675469)
- Disulfiram promotes the reaction [[Arsenic Trioxide co-treated with Ascorbic Acid] results in increased positive regulation of apoptotic process], in Pancreas, Cell Line, Tumor (PMID 24126434)
- VDAC1 protein promotes the reaction [[Arsenic Trioxide co-treated with Ascorbic Acid co-treated with Disulfiram] results in increased positive regulation of apoptotic process], in Pancreas, Cell Line, Tumor (PMID 24126434)
- [Dexamethasone co-treated with beta-glycerophosphoric acid co-treated with Ascorbic Acid] results in increased positive regulation of biomineral tissue development, in Mesenchymal Stem Cells, Cells, Cultured (PMID 30382123)
- Ascorbic Acid results in increased positive regulation of blood coagulation, in Erythrocytes (PMID 26139164)
- [Ascorbic Acid co-treated with beta-glycerophosphoric acid co-treated with Dexamethasone co-treated with INS protein] results in increased positive regulation of bone development, in Mesenchymal Stem Cells, Cells, Cultured (PMID 25932594)
- Bexarotene inhibits the reaction [[Ascorbic Acid co-treated with beta-glycerophosphoric acid co-treated with Dexamethasone co-treated with INS protein] results in increased positive regulation of bone development], in Mesenchymal Stem Cells, Cells, Cultured (PMID 25932594)
- diazepinylbenzoic acid inhibits the reaction [LG 100268 inhibits the reaction [[Ascorbic Acid co-treated with beta-glycerophosphoric acid co-treated with Dexamethasone co-treated with INS protein] results in increased positive regulation of bone development]], in Mesenchymal Stem Cells, Cells, Cultured (PMID 25932594)
- diazepinylbenzoic acid inhibits the reaction [Rosiglitazone inhibits the reaction [[Ascorbic Acid co-treated with beta-glycerophosphoric acid co-treated with Dexamethasone co-treated with INS protein] results in increased positive regulation of bone development]], in Mesenchymal Stem Cells, Cells, Cultured (PMID 25932594)
- diazepinylbenzoic acid inhibits the reaction [tributyltin inhibits the reaction [[Ascorbic Acid co-treated with beta-glycerophosphoric acid co-treated with Dexamethasone co-treated with INS protein] results in increased positive regulation of bone development]], in Mesenchymal Stem Cells, Cells, Cultured (PMID 25932594)
- LG 100268 inhibits the reaction [[Ascorbic Acid co-treated with beta-glycerophosphoric acid co-treated with Dexamethasone co-treated with INS protein] results in increased positive regulation of bone development], in Mesenchymal Stem Cells, Cells, Cultured (PMID 25932594)
- Rosiglitazone inhibits the reaction [[Ascorbic Acid co-treated with beta-glycerophosphoric acid co-treated with Dexamethasone co-treated with INS protein] results in increased positive regulation of bone development], in Mesenchymal Stem Cells, Cells, Cultured (PMID 25932594)
- T 0070907 inhibits the reaction [Rosiglitazone inhibits the reaction [[Ascorbic Acid co-treated with beta-glycerophosphoric acid co-treated with Dexamethasone co-treated with INS protein] results in increased positive regulation of bone development]], in Mesenchymal Stem Cells, Cells, Cultured (PMID 25932594)
- T 0070907 promotes the reaction [[Ascorbic Acid co-treated with beta-glycerophosphoric acid co-treated with Dexamethasone co-treated with INS protein] results in increased positive regulation of bone development], in Mesenchymal Stem Cells, Cells, Cultured (PMID 25932594)
- tributyltin inhibits the reaction [[Ascorbic Acid co-treated with beta-glycerophosphoric acid co-treated with Dexamethasone co-treated with INS protein] results in increased positive regulation of bone development], in Mesenchymal Stem Cells, Cells, Cultured (PMID 25932594)
- tributyltin promotes the reaction [LG 100268 inhibits the reaction [[Ascorbic Acid co-treated with beta-glycerophosphoric acid co-treated with Dexamethasone co-treated with INS protein] results in increased positive regulation of bone development]], in Mesenchymal Stem Cells, Cells, Cultured (PMID 25932594)
- 4,4'-Diisothiocyanostilbene-2,2'-Disulfonic Acid inhibits the reaction [[Arsenic Trioxide co-treated with Ascorbic Acid co-treated with Disulfiram] results in increased positive regulation of cell death], in Pancreas, Cell Line, Tumor (PMID 24126434)
- Acetylcysteine inhibits the reaction [[Arsenic Trioxide co-treated with Ascorbic Acid co-treated with Disulfiram] results in increased positive regulation of cell death], in Pancreas, Cell Line, Tumor (PMID 24126434)
- [Arsenic Trioxide co-treated with Ascorbic Acid co-treated with Disulfiram] results in increased positive regulation of cell death, in Hematopoietic Stem Cells, Cells, Cultured (PMID 24126434)
- [Arsenic Trioxide co-treated with Ascorbic Acid] results in increased positive regulation of cell death, in Hematopoietic Stem Cells, Cells, Cultured (PMID 24126434)
- [Ascorbic Acid co-treated with Disulfiram] promotes the reaction [Arsenic Trioxide results in increased positive regulation of cell death], in Pancreas, Cell Line, Tumor (PMID 24126434)
- [Ascorbic Acid co-treated with Disulfiram] results in increased positive regulation of cell death, in Hematopoietic Stem Cells, Cells, Cultured (PMID 24126434)
- Ascorbic Acid inhibits the reaction [2-(2,6-dimethylmorpholin-4-yl)-N-(5-(6-morpholin-4-yl-4-oxo-4H-pyran-2-yl)-9H-thioxanthen-2-yl)acetamide promotes the reaction [potassium chromate(VI) results in increased positive regulation of cell death]], in Lung, Cell Line, Tumor (PMID 25977998)
- Ascorbic Acid inhibits the reaction [Humic Substances results in increased positive regulation of cell death], in Human Umbilical Vein Endothelial Cells, Cells, Cultured (PMID 23042718)
- Ascorbic Acid inhibits the reaction [Hydrogen Peroxide results in increased positive regulation of cell death], in Human Umbilical Vein Endothelial Cells (PMID 25305479)
- Ascorbic Acid inhibits the reaction [Silver results in increased positive regulation of cell death], in Lung, Cell Line, Tumor (PMID 23804405)
- Ascorbic Acid results in increased positive regulation of cell death, in Hematopoietic Stem Cells, Cells, Cultured (PMID 24126434)
- Ascorbic Acid results in increased positive regulation of cell death, in PC-3 Cells (PMID 39914626)
